Indigo Carmine
Rattus norvegicus, Comparative Toxicogenomics Database, MeSH D007203

Indigo Carmine results in increased activity of protein:
- Cyp1a1 (PMID 18493746)

Indigo Carmine results in increased expression of mRNA:
- Cyp1a1 (PMID 15001395)

Interactions in context:
- [ponceau 4R co-treated with Allura Red AC Dye co-treated with 6-hydroxy-5-((p- sulfophenyl)azo)-2-naphthalenesulfonic acid disodium salt co-treated with Tartrazine co-treated with Amaranth Dye co-treated with brilliant blue co-treated with Indigo Carmine co-treated with Erythrosine co-treated with azo rubin S] results in decreased expression of CHRNA4 protein (PMID 23429044)
- [ponceau 4R co-treated with Allura Red AC Dye co-treated with 6-hydroxy-5-((p- sulfophenyl)azo)-2-naphthalenesulfonic acid disodium salt co-treated with Tartrazine co-treated with Amaranth Dye co-treated with brilliant blue co-treated with Indigo Carmine co-treated with Erythrosine co-treated with azo rubin S] results in increased expression of CHRNB2 protein (PMID 23429044)
- [Erythrosine co-treated with ponceau 4R co-treated with Allura Red AC Dye co-treated with 6-hydroxy-5-((p- sulfophenyl)azo)-2-naphthalenesulfonic acid disodium salt co-treated with Tartrazine co-treated with Amaranth Dye co-treated with brilliant blue co-treated with azo rubin S co-treated with Indigo Carmine] affects the expression of CYP1A1 protein (PMID 27852938)
- Indigo Carmine inhibits the reaction [Tetrachlorodibenzodioxin results in increased activity of CYP1A1 protein] (PMID 18493746)
- [Erythrosine co-treated with ponceau 4R co-treated with Allura Red AC Dye co-treated with 6-hydroxy-5-((p- sulfophenyl)azo)-2-naphthalenesulfonic acid disodium salt co-treated with Tartrazine co-treated with Amaranth Dye co-treated with brilliant blue co-treated with azo rubin S co-treated with Indigo Carmine] results in decreased expression of GRIN2A protein (PMID 31679476)
- [ponceau 4R co-treated with Allura Red AC Dye co-treated with 6-hydroxy-5-((p- sulfophenyl)azo)-2-naphthalenesulfonic acid disodium salt co-treated with Tartrazine co-treated with Amaranth Dye co-treated with brilliant blue co-treated with Indigo Carmine co-treated with Erythrosine co-treated with azo rubin S] results in decreased expression of GRIN2A protein (PMID 23429044)
- [ponceau 4R co-treated with Allura Red AC Dye co-treated with 6-hydroxy-5-((p- sulfophenyl)azo)-2-naphthalenesulfonic acid disodium salt co-treated with Tartrazine co-treated with Amaranth Dye co-treated with brilliant blue co-treated with Indigo Carmine co-treated with Erythrosine co-treated with azo rubin S] results in increased expression of GRIN2A protein (PMID 23429044)
- [Erythrosine co-treated with ponceau 4R co-treated with Allura Red AC Dye co-treated with 6-hydroxy-5-((p- sulfophenyl)azo)-2-naphthalenesulfonic acid disodium salt co-treated with Tartrazine co-treated with Amaranth Dye co-treated with brilliant blue co-treated with azo rubin S co-treated with Indigo Carmine] results in decreased expression of GRIN2B protein (PMID 31679476)
- [Erythrosine co-treated with ponceau 4R co-treated with Allura Red AC Dye co-treated with 6-hydroxy-5-((p- sulfophenyl)azo)-2-naphthalenesulfonic acid disodium salt co-treated with Tartrazine co-treated with Amaranth Dye co-treated with brilliant blue co-treated with azo rubin S co-treated with Indigo Carmine] results in decreased expression of GSTA1 protein (PMID 27852938)
- [Erythrosine co-treated with ponceau 4R co-treated with Allura Red AC Dye co-treated with 6-hydroxy-5-((p- sulfophenyl)azo)-2-naphthalenesulfonic acid disodium salt co-treated with Tartrazine co-treated with Amaranth Dye co-treated with brilliant blue co-treated with azo rubin S co-treated with Indigo Carmine] results in increased expression of GSTM1 protein (PMID 27852938)
- [Erythrosine co-treated with ponceau 4R co-treated with Allura Red AC Dye co-treated with 6-hydroxy-5-((p- sulfophenyl)azo)-2-naphthalenesulfonic acid disodium salt co-treated with Tartrazine co-treated with Amaranth Dye co-treated with brilliant blue co-treated with azo rubin S co-treated with Indigo Carmine] results in decreased expression of GSTT1 protein (PMID 27852938)
- [Erythrosine co-treated with ponceau 4R co-treated with Allura Red AC Dye co-treated with 6-hydroxy-5-((p- sulfophenyl)azo)-2-naphthalenesulfonic acid disodium salt co-treated with Tartrazine co-treated with Amaranth Dye co-treated with brilliant blue co-treated with azo rubin S co-treated with Indigo Carmine] results in increased expression of MKI67 protein (PMID 24941295)
- [Erythrosine co-treated with ponceau 4R co-treated with Allura Red AC Dye co-treated with 6-hydroxy-5-((p- sulfophenyl)azo)-2-naphthalenesulfonic acid disodium salt co-treated with Tartrazine co-treated with Amaranth Dye co-treated with brilliant blue co-treated with azo rubin S co-treated with Indigo Carmine] results in decreased expression of VIL1 protein (PMID 24941295)

Effects on cell and tissue processes:
- [brilliant blue co-treated with Indigo Carmine co-treated with Amaranth Dye co-treated with Erythrosine co-treated with Tartrazine co-treated with 6-hydroxy-5-((p- sulfophenyl)azo)-2-naphthalenesulfonic acid disodium salt] results in decreased choline transport, in Brain (PMID 39341)
- [Erythrosine co-treated with ponceau 4R co-treated with Allura Red AC Dye co-treated with 6-hydroxy-5-((p- sulfophenyl)azo)-2-naphthalenesulfonic acid disodium salt co-treated with Tartrazine co-treated with Amaranth Dye co-treated with brilliant blue co-treated with azo rubin S co-treated with Indigo Carmine] affects cilium organization, in Larynx, Trachea (PMID 24941295)
- [brilliant blue co-treated with Indigo Carmine co-treated with Amaranth Dye co-treated with Erythrosine co-treated with Tartrazine co-treated with 6-hydroxy-5-((p- sulfophenyl)azo)-2-naphthalenesulfonic acid disodium salt] results in decreased gamma-aminobutyric acid import, in Brain (PMID 39341)
- [brilliant blue co-treated with Indigo Carmine co-treated with Amaranth Dye co-treated with Erythrosine co-treated with Tartrazine co-treated with 6-hydroxy-5-((p- sulfophenyl)azo)-2-naphthalenesulfonic acid disodium salt] results in decreased glycine transport, in Brain (PMID 39341)
- [Food Coloring Agents results in increased abundance of [brilliant blue co-treated with Indigo Carmine co-treated with Fast Green FCF co-treated with Erythrosine co-treated with Tartrazine co-treated with 6-hydroxy-5-((p- sulfophenyl)azo)-2-naphthalenesulfonic acid disodium salt co-treated with orange B]] which results in decreased habituation (PMID 551301)
- [Food Coloring Agents results in increased abundance of [brilliant blue co-treated with Indigo Carmine co-treated with Fast Green FCF co-treated with Erythrosine co-treated with Allura Red AC Dye co-treated with Tartrazine co-treated with 6-hydroxy-5-((p- sulfophenyl)azo)-2-naphthalenesulfonic acid disodium salt co-treated with orange B]] which results in decreased learning (PMID 7464455)
- [Food Coloring Agents results in increased abundance of [brilliant blue co-treated with Indigo Carmine co-treated with Fast Green FCF co-treated with Erythrosine co-treated with Tartrazine co-treated with 6-hydroxy-5-((p- sulfophenyl)azo)-2-naphthalenesulfonic acid disodium salt co-treated with orange B]] which results in decreased learning (PMID 551301)
- [brilliant blue co-treated with Indigo Carmine co-treated with Amaranth Dye co-treated with Erythrosine co-treated with Tartrazine co-treated with 6-hydroxy-5-((p- sulfophenyl)azo)-2-naphthalenesulfonic acid disodium salt] results in decreased L-glutamate import, in Brain (PMID 39341)
- [Erythrosine co-treated with ponceau 4R co-treated with Allura Red AC Dye co-treated with 6-hydroxy-5-((p- sulfophenyl)azo)-2-naphthalenesulfonic acid disodium salt co-treated with Tartrazine co-treated with Amaranth Dye co-treated with brilliant blue co-treated with azo rubin S co-treated with Indigo Carmine] affects locomotion involved in locomotory behavior (PMID 22323474)
- [Food Coloring Agents results in increased abundance of [brilliant blue co-treated with Indigo Carmine co-treated with Fast Green FCF co-treated with Erythrosine co-treated with Allura Red AC Dye co-treated with Tartrazine co-treated with 6-hydroxy-5-((p- sulfophenyl)azo)-2-naphthalenesulfonic acid disodium salt co-treated with orange B]] which results in increased locomotory behavior (PMID 7464455)
- [Food Coloring Agents results in increased abundance of [brilliant blue co-treated with Indigo Carmine co-treated with Fast Green FCF co-treated with Erythrosine co-treated with Tartrazine co-treated with 6-hydroxy-5-((p- sulfophenyl)azo)-2-naphthalenesulfonic acid disodium salt co-treated with orange B]] which results in decreased locomotory behavior (PMID 551301)
- [brilliant blue co-treated with Indigo Carmine co-treated with Fast Green FCF co-treated with Erythrosine co-treated with Allura Red AC Dye co-treated with Tartrazine co-treated with 6-hydroxy-5-((p- sulfophenyl)azo)-2-naphthalenesulfonic acid disodium salt] results in increased negative regulation of appetite, in Brain, Body Regions (PMID 6146662)
- Indigo Carmine results in increased negative regulation of growth (PMID 5950860)
- [brilliant blue co-treated with Indigo Carmine co-treated with Fast Green FCF co-treated with Erythrosine co-treated with Allura Red AC Dye co-treated with Tartrazine co-treated with 6-hydroxy-5-((p- sulfophenyl)azo)-2-naphthalenesulfonic acid disodium salt] results in increased negative regulation of locomotion, in Brain, Body Regions (PMID 6146662)
- [brilliant blue co-treated with Indigo Carmine co-treated with Amaranth Dye co-treated with Erythrosine co-treated with Tartrazine co-treated with 6-hydroxy-5-((p- sulfophenyl)azo)-2-naphthalenesulfonic acid disodium salt] results in increased negative regulation of norepinephrine uptake, in Brain (PMID 39341)
- [brilliant blue co-treated with Indigo Carmine co-treated with Amaranth Dye co-treated with Erythrosine co-treated with Tartrazine co-treated with 6-hydroxy-5-((p- sulfophenyl)azo)-2-naphthalenesulfonic acid disodium salt] results in increased negative regulation of serotonin uptake, in Brain (PMID 39341)
- [Qingdai compound results in increased abundance of Indigo Carmine] inhibits the reaction [[IL1B protein results in increased nitric oxide production involved in inflammatory response] which results in increased chemical synthesis of Nitric Oxide], in Hepatocytes, Cells, Cultured (PMID 32033881)
- [Qingdai compound results in increased abundance of Indigo Carmine] inhibits the reaction [[IL1B protein results in increased positive regulation of nitric oxide biosynthetic process] which results in increased chemical synthesis of Nitric Oxide], in Hepatocytes, Cells, Cultured (PMID 32033881)
- 1,2-Dihydroxybenzene-3,5-Disulfonic Acid Disodium Salt inhibits the reaction [[Indigo Carmine results in increased reactive oxygen species metabolic process] which results in increased abundance of Reactive Oxygen Species], in Aorta, Myocytes, Smooth Muscle, Cells, Cultured (PMID 21860752)
- Indigo Carmine results in increased reactive oxygen species metabolic process, in Aorta, Myocytes, Smooth Muscle, Cells, Cultured (PMID 21860752)
- [Indigo Carmine results in increased reactive oxygen species metabolic process] which results in increased abundance of Reactive Oxygen Species, in Aorta, Myocytes, Smooth Muscle, Cells, Cultured (PMID 21860752)
- [brilliant blue co-treated with Indigo Carmine co-treated with Amaranth Dye co-treated with Erythrosine co-treated with Tartrazine co-treated with 6-hydroxy-5-((p- sulfophenyl)azo)-2-naphthalenesulfonic acid disodium salt] results in decreased taurine transport, in Brain (PMID 39341)
- 1,2-Dihydroxybenzene-3,5-Disulfonic Acid Disodium Salt inhibits the reaction [Indigo Carmine inhibits the reaction [Phenylephrine results in increased vasoconstriction]], in Aorta (PMID 21860752)
- Indigo Carmine inhibits the reaction [Phenylephrine results in increased vasoconstriction], in Aorta (PMID 21860752)
- NG-Nitroarginine Methyl Ester inhibits the reaction [Indigo Carmine inhibits the reaction [Phenylephrine results in increased vasoconstriction]], in Aorta (PMID 21860752)
